Organism: Pectobacterium carotovorum subsp. carotovorum (strain PC1)

Sub-pathway: (S)-dihydroorotate from bicarbonate
Step 2 of 3: Aspartate carbamoyltransferase catalytic subunit, gene pyrB (PC1_0367), UniProt C6DJL3, EC 2.1.3.2
  carbamoyl phosphate + L-aspartate = N-carbamoyl-L-aspartate + phosphate + H(+) [RHEA:20013]
  Evidence for the pathway: by sequence model
Step 3 of 3: Dihydroorotase, gene pyrC (PC1_2513), UniProt C6DKU3, EC 3.5.2.3
  (S)-dihydroorotate + H2O = N-carbamoyl-L-aspartate + H(+) [RHEA:24296]
  Cofactors: Zn(2+)
  Evidence for the pathway: by sequence model

Sub-pathway: orotate from (S)-dihydroorotate (quinone route)
Step 1 of 1: Dihydroorotate dehydrogenase (quinone), gene pyrD (PC1_1788), UniProt C6DFC0, EC 1.3.5.2
  (S)-dihydroorotate + a quinone = orotate + a quinol [RHEA:30187]
  Cofactors: FMN
  Location: Cell membrane; Peripheral membrane protein
  Function: Catalyzes the conversion of dihydroorotate to orotate with quinone as electron acceptor.
  Evidence for the pathway: by sequence model

Sub-pathway: UMP from orotate
Step 1 of 2: Orotate phosphoribosyltransferase, gene pyrE (PC1_4105), UniProt C6DIC6, EC 2.4.2.10
  orotidine 5'-phosphate + diphosphate = orotate + 5-phospho-alpha-D-ribose 1-diphosphate [RHEA:10380]
  Cofactors: Mg(2+)
  Evidence for the pathway: by sequence model
Step 2 of 2: Orotidine 5'-phosphate decarboxylase, gene pyrF (PC1_2365), UniProt C6DK13, EC 4.1.1.23
  orotidine 5'-phosphate + H(+) = UMP + CO2 [RHEA:11596]
  Function: Catalyzes the decarboxylation of orotidine 5'-monophosphate (OMP) to uridine 5'-monophosphate (UMP).
  Evidence for the pathway: by sequence model

Pathway: UMP biosynthesis via de novo pathway (pyrimidine metabolism) in Pectobacterium carotovorum subsp. carotovorum (strain PC1).
